IRFs in the TLR and IFN pathways
Direct Inhibition of IRF-Dependent Transcriptional Regulatory Mechanisms Associated With Disease. Aleksandra Antonczyk, et al. Front Immunol. 2019;10:1176. PMC6543449, F2

Schematic representation of IRFs in the TLR and IFN pathways. The three subfamilies of IFN signal through distinct receptors: IFN-II signals via a receptor which consist of two interferon gamma receptor (IFNγR)-1 and two IFNγR-2 chains (first left). IFN-I signal via the IFNAR receptor expressed in nearly all cell types and tissues (second left). IFN-III subfamily uses the interferon lambda receptor consisting of IL10R2 and IFNLR1 (third from left). While the signaling of IFNAR and IFN-lambda relies on phosphorylation of JAK1 and tyrosine kinase 2 TYK2, the interferon gamma receptor triggers STAT signaling via phosphorylation of JAK1 and JAK2. IFN-II specifically triggers STAT1 homodimer formation (most left), while IFN-I and IFN-III trigger ISGF3, (second from left), or STAT2/IRF9 in absence of ISGF3 (third of left). These complexes translocate to the nucleus to bind DNA on recognition sequences (GAS or ISRE, see bottom-left). The initial IFN stimulation leads to the early expression of ISGs and the transcription of IRF1/5/7/8/9 and STAT1, STAT2. The accumulation of newly synthesized transcription factors leads to a secondary, prolonged wave of ISG expression (bottom-left), contributing to antiviral activity and host defense. TLR4 signaling occurs through a MyD88-dependent (middle-right) and MyD88 independent (right) signaling cascade. In the MyD88 dependent signaling MyD88 recruits IRAK4 and IRAK1 leading to their phosphorylation, which in turn associates IRAK with TRAF6. TRAF6 activates TAK1, which in turn leads to phosphorylation of IKKα/β. The phosphorylation of these proteins results in their degradation and enables the translocation of NF-κB to the nucleus where it binds NF-κB binding sites (middle-right). The MyD88 independent signaling activates TRIF, which in turn via IKKε and TBK1 signaling phosphorylate IRF3 and IRF7 at their C-terminal serine/threonine cluster (right). Upon phosphorylation these IRFs translocate to the nucleus and bind ISRE or PRD sites on the DNA. TLR3 (most-right) also signals through TRAF and IRF3, or via the PI3K-Akt pathway. TLR7 and 9 signaling (right, down) goes via MyD88, TRAF, and IRF7, or via phosphorylation of IRF5. Down below in the figure the subsequent DNA recognition sites are listed, together with the general biological effects of gene activation, such as interferon production, prolonged ISG production and host defense. TLR3 and 4 signaling leads to upregulation of IFN beta, triggering the IFN-I pathway. This, together with the IRFs whose expression is upregulated by pathway activation (listed down below in the figure) provide cross-talk between the TLR and IFN pathways (pink arrow).

Automatic matches of the figure's words to Homo sapiens gene names (unchecked): TLR4, IFNAR2, TIRAP, TLR3, TLR9, TLR7, STAT2, IRF7, IRF2, IRF1, NES, PRD, IFNGR2, IRF9
